Arabinoxylan, Beta-Glucan, Cellulose biosynthesis

Source: MetaCrop pathway diagram (crop plants)
Compartment: cytosol

Processes:
1. 2 NAD+ + UDP-D-glucose => 2 NADH + UDP-D-glucuronate
   catalysed by: UDP-glucose 6-dehydrogenase (EC 1.1.1.22)
2. UDP-D-glucuronate => CO2 + UDP-D-xylose
   catalysed by: UDP-glucuronate decarboxylase (EC 4.1.1.35)
3. UDP-D-xylose <=> UDP-L-arabinose
   catalysed by: UDP-arabinose 4-epimerase (EC 5.1.3.5)
4. UDP-D-glucose => UDP + beta-D-glucan
   catalysed by: 1,3-beta-glucan synthase (EC 2.4.1.34)
5. UDP-D-glucose => UDP + cellulose
   catalysed by: cellulose synthase (UDP-forming) (EC 2.4.1.12)
6. 3 UDP-D-xylose + 2 UDP-L-arabinose => 5 UDP + 5 arabinoxylan
   catalysed by: arabinoxylan synthesis (simpl.)
